ZNF558: innate immunity interactions
Curated in InnateDB. Organism: Homo sapiens.

ZNF558 interacts with ALB (physical association). anti tag coimmunoprecipitation, epithelial cell, embryonic kidney cell line, PMID 26186194
ZNF558 interacts with APOA1 (physical association). anti tag coimmunoprecipitation, epithelial cell, embryonic kidney cell line, PMID 26186194
ZNF558 interacts with RCBTB2 (physical association). anti tag coimmunoprecipitation, epithelial cell, embryonic kidney cell line, PMID 26186194
ZNF558 interacts with SERPINA1 (physical association). anti tag coimmunoprecipitation, epithelial cell, embryonic kidney cell line, PMID 26186194